Effects of nanomaterials (NMs) on Ca2+ channels located on the cell membrane and Ca2+ stores and subsequent dysfunction of ion homeostasis
Interactions of nanomaterials with ion channels and related mechanisms. Suhan Yin, et al. Br J Pharmacol. 2019 Oct;176(19):3754-3774. PMC6780043, F4

The effects of nanomaterials (NMs) on Ca2+ channels located on the cell membrane and Ca2+ stores and subsequent dysfunction of ion homeostasis. A [Ca2+]i increase was one of the crucial effects of NMs exposure. NMs, such as Au NMs (Fusi, Sgaragli, & Valoti, ) and CdSeZnS QDs (Gosso et al., ), prompted the opening of Ca2+ channels or decreased the activity of Ca2+‐ATPase (Cao et al., ), allowing increased Ca2+ influx and decreased Ca2+ flux. In addition, NMs (Tang, Wang, et al., ) could be internalized into cells and damage the Ca2+ store (ER and mitochondria), allowing Ca2+ to flow into the cytoplasm. Furthermore [Ca2+]i, which is a key second messenger, regulates many cellular processes, including oxidative stress, inflammation, apoptosis, and autophagy. For example, an increased [Ca2+]i could affect the tricarboxylic acid cycle and electron transport chain (ETC) of the mitochondria, leading to oxidative stress initiation. An increase in [Ca2+]i could also activate an inflammatory process by accelerating inflammasome formation. Ca2+ overload could result in apoptosis through the activation of mitochondria‐mediated intrinsic apoptotic pathways or the calpain–caspase pathway. Calpain also participates in the Ca2+‐induced autophagy process. An increased [Ca2+]i could also directly activate the calcium/calmodulin‐dependent protein kinase II (CAMKII)–AMPK pathway to induce autophagy. The up‐regulation of PKC phosphorylation under an increased [Ca2+]i status also led to increased LC3‐I conversion to LC3‐II, suggesting autophagosome formation. However, [Ca2+]i could decrease autophagic activity in some situations by mTOR activation. ER, endoplasmic reticulum; IP3R, inositol 1,4,5‐trisphosphate receptor; MCU, mitochondrial calcium uniporter; NCX, Na+/Ca2+ exchanger; PEG, polyethylene glycol; PMCA, plasma membrane Ca2+ ATPase; RyR, ryanodine receptor; STIM1, stromal interaction molecule 1; TRPC, transient receptor potential canonical; TRPM, transient receptor potential mucolipin; TRPV, transient receptor potential vanilloid

Possible Homo sapiens genes, matched automatically to the figure's text: NMS, STIM1, MTOR
